iETEC_1333: Oxidative Phosphorylation
Organism: Escherichia coli ETEC H10407
52 reactions and 90 genes.

1. ATP synthase (four protons for one ATP) (periplasm), EC 3.6.3.14
   ADP [cytosol] + 4 H+ [periplasm] + Phosphate [cytosol] <=> ATP [cytosol] + H2O [cytosol] + 3 H+ [cytosol]
   Genes: ((ETEC_4027 and ETEC_4028 and ETEC_4029) and (ETEC_4022 and ETEC_4023 and ETEC_4024 and ETEC_4025 and ETEC_4026) and ETEC_4030) or ((ETEC_4027 and ETEC_4028 and ETEC_4029) and (ETEC_4022 and ETEC_4023 and ETEC_4024 and ETEC_4025 and ETEC_4026))

2. Gamma-butyrobetainyl-CoA: carnitine CoA transferase, EC 2.8.3.21
   Gamma-butyrobetainyl-CoA + L-Carnitine <=> L-Carnitinyl-CoA + Gamma-butyrobetaine  (cytosol)
   Genes: ETEC_0038

3. Carnitine-CoA racemase, EC 5.1.1
   L-Carnitinyl-CoA <=> D-carnitinyl-CoA  (cytosol)
   Genes: ETEC_0036

4. Crotonobetainyl-CoA: carnitine CoA transferase, EC 2.8.3.21
   L-Carnitine + Crotonobetainyl-CoA <=> L-Carnitinyl-CoA + Crotonobetaine  (cytosol)
   Genes: ETEC_0038

5. Carnityl-CoA dehydratse, EC 4.2.1.149
   L-Carnitinyl-CoA <=> Crotonobetainyl-CoA + H2O  (cytosol)
   Genes: ETEC_0036

6. Crotonobetaine-CoA Ligase
   ATP + CoA + Crotonobetaine => ADP + Crotonobetainyl-CoA + Phosphate  (cytosol)
   Genes: ETEC_0037

7. Carnitine-CoA Ligase
   ATP + CoA + L-Carnitine => ADP + L-Carnitinyl-CoA + Phosphate  (cytosol)
   Genes: ETEC_0037

8. D-Carnitine-CoA Ligase
   ATP + CoA + D-Carnitine => ADP + D-carnitinyl-CoA + Phosphate  (cytosol)
   Genes: ETEC_0037

9. Cytochrome oxidase bd (ubiquinol-8: 2 protons) (periplasm)
   2 H+ [cytosol] + 0.5 O2 [cytosol] + Ubiquinol-8 [cytosol] => H2O [cytosol] + 2 H+ [periplasm] + Ubiquinone-8 [cytosol]
   Genes: ETEC_1047 and ETEC_1048

10. Cytochrome oxidase bo3 (ubiquinol-8: 4 protons) (periplasm)
   4 H+ [cytosol] + 0.5 O2 [cytosol] + Ubiquinol-8 [cytosol] => H2O [cytosol] + 4 H+ [periplasm] + Ubiquinone-8 [cytosol]
   Genes: cyoD and ETEC_0483 and ETEC_0484 and ETEC_0485

11. Formate dehydrogenase (quinone-8) (periplasm)
   Formate [periplasm] + 2 H+ [cytosol] + Ubiquinone-8 [cytosol] => CO2 [periplasm] + H+ [periplasm] + Ubiquinol-8 [cytosol]
   Genes: (ETEC_4162 and ETEC_4163 and ETEC_1545) or (ETEC_1545 and ETEC_1546 and ETEC_1547)

12. Glycerol-3-phosphate dehydrogenase (ubiquinone-8)
   Glycerol 3-phosphate + Ubiquinone-8 => Dihydroxyacetone phosphate + Ubiquinol-8  (cytosol)
   Genes: (ETEC_2374 and ETEC_2375 and ETEC_2376) or ETEC_3675

13. Glucose dehydrogenase (ubiquinone-8 as acceptor) (periplasm)
   D-Glucose [periplasm] + H2O [periplasm] + Ubiquinone-8 [cytosol] => D-Gluconate [periplasm] + H+ [periplasm] + Ubiquinol-8 [cytosol]
   Genes: ETEC_0120 or ETEC_0904

14. Hydrogenase (ubiquinone-8: 2 protons) (periplasm)
   Hydrogen [cytosol] + 2 H+ [cytosol] + Ubiquinone-8 [cytosol] => 2 H+ [periplasm] + Ubiquinol-8 [cytosol]
   Genes: (ETEC_1041 and ETEC_1042 and ETEC_1043) or (ETEC_3268 and ETEC_3269 and ETEC_3270 and ETEC_3271) or (ETEC_2910 and ETEC_2911 and ETEC_2592 and ETEC_2913 and ETEC_2914 and ETEC_2915)

15. L-Lactate dehydrogenase (ubiquinone), EC 1.1.2.3
   L-Lactate + Ubiquinone-8 => Pyruvate + Ubiquinol-8  (cytosol)
   Genes: ETEC_3848 or (ETEC_0363 and ETEC_0364 and ETEC_0365)

16. Pyruvate oxidase
   H2O + Pyruvate + Ubiquinone-8 => Acetate + CO2 + Ubiquinol-8  (cytosol)
   Genes: ETEC_0938

17. D-lactate dehydrogenase
   D-Lactate + Ubiquinone-8 => Pyruvate + Ubiquinol-8  (cytosol)
   Genes: ETEC_2269

18. NADPH Quinone Reductase (Ubiquinone-8)
   H+ + NADPH + Ubiquinone-8 => NADP+ + Ubiquinol-8  (cytosol)
   Genes: ETEC_3300

19. NAD transhydrogenase, EC 1.6.1.3, 1.6.1.2, 1.6.1.1
   NAD+ + NADPH => NADH + NADP+  (cytosol)
   Genes: ETEC_4230 or (ETEC_1636 and ETEC_1637)

20. NADH dehydrogenase (ubiquinone-8 & 3 protons) (periplasm), EC 1.6.5.3
   4 H+ [cytosol] + NADH [cytosol] + Ubiquinone-8 [cytosol] => 3 H+ [periplasm] + NAD+ [cytosol] + Ubiquinol-8 [cytosol]
   Genes: ETEC_2411 and ETEC_2412 and ETEC_2413 and ETEC_2414 and ETEC_2415 and ETEC_2416 and ETEC_2417 and ETEC_2418 and ETEC_2419 and ETEC_2420 and ETEC_2421 and ETEC_2422 and ETEC_2423

21. NADH dehydrogenase (ubiquinone-8 )
   H+ + NADH + Ubiquinone-8 => NAD+ + Ubiquinol-8  (cytosol)
   Genes: ETEC_1174

22. Nitrate reductase (Ubiquinol-8) (periplasm)
   2 H+ [cytosol] + Nitrate [cytosol] + Ubiquinol-8 [cytosol] => H2O [cytosol] + 2 H+ [periplasm] + Nitrite [cytosol] + Ubiquinone-8 [cytosol]
   Genes: (ETEC_1536 and ETEC_1537 and ETEC_1332 and ETEC_1331) or (ETEC_1331 and ETEC_1332 and ETEC_1333 and ETEC_1334)

23. Nitrite Reductase (NADH), EC 1.7.1.4, 1.7.1.15
   5 H+ + 3 NADH + Nitrite => 2 H2O + 3 NAD+ + Ammonium  (cytosol)
   Genes: ETEC_3616 and ETEC_3617

24. Quinol monooxygenase (Ubiquinol-8)
   2 O2 + Ubiquinol-8 => 2 H+ + 2 Superoxide anion + Ubiquinone-8  (cytosol)
   Genes: ETEC_3301

25. Polyphosphate kinase
   ATP + Diphosphate <=> ADP + Inorganic triphosphate  (cytosol)
   Genes: ETEC_2606

26. Succinate dehydrogenase (irreversible)
   Ubiquinone-8 + Succinate => Fumarate + Ubiquinol-8  (cytosol)
   Genes: ETEC_0732 and ETEC_0733 and ETEC_0734 and ETEC_0735

27. Polyphosphate kinase
   ATP + Phosphate <=> ADP + Diphosphate  (cytosol)
   Genes: ETEC_2606

28. NAD(P) transhydrogenase (periplasm), EC 1.6.1.1
   2 H+ [periplasm] + NADH [cytosol] + NADP+ [cytosol] => 2 H+ [cytosol] + NAD+ [cytosol] + NADPH [cytosol]
   Genes: ETEC_1636 and ETEC_1637

29. Thioredoxin reductase (NADPH), EC 1.8.1.9, 1.6.4.5
   H+ + NADPH + Oxidized thioredoxin => NADP+ + Reduced thioredoxin  (cytosol)
   Genes: (ETEC_4063 and ETEC_0956) or (ETEC_0956 and ETEC_2795)

30. Cytochrome oxidase bd (menaquinol-8: 2 protons) (periplasm)
   2 H+ [cytosol] + Menaquinol 8 [cytosol] + 0.5 O2 [cytosol] => H2O [cytosol] + 2 H+ [periplasm] + Menaquinone 8 [cytosol]
   Genes: ETEC_1047 and ETEC_1048

31. Formate Dehydrogenase (menaquinone-8) (periplasm)
   Formate [periplasm] + 2 H+ [cytosol] + Menaquinone 8 [cytosol] => CO2 [periplasm] + H+ [periplasm] + Menaquinol 8 [cytosol]
   Genes: (ETEC_1545 and ETEC_1546 and ETEC_1547) or (ETEC_4162 and ETEC_4163 and ETEC_1545)

32. Dimethyl sulfoxide reductase (Menaquinol 8)
   Dimethyl sulfoxide + Menaquinol 8 => Dimethyl sulfide + H2O + Menaquinone 8  (cytosol)
   Genes: ETEC_0962 and ETEC_0963 and ETEC_0964

33. Glycerol-3-phosphate dehydrogenase (menaquinone-8)
   Glycerol 3-phosphate + Menaquinone 8 => Dihydroxyacetone phosphate + Menaquinol 8  (cytosol)
   Genes: ETEC_2374 and ETEC_2375 and ETEC_2376

34. Dimethyl sulfoxide reductase (Menaquinol 8) (periplasm)
   Dimethyl sulfoxide [periplasm] + Menaquinol 8 [cytosol] => Dimethyl sulfide [periplasm] + H2O [periplasm] + Menaquinone 8 [cytosol]
   Genes: torZ and ETEC_1906

35. Hydrogenase (menaquinone8: 2 protons) (periplasm)
   Hydrogen [cytosol] + 2 H+ [cytosol] + Menaquinone 8 [cytosol] => 2 H+ [periplasm] + Menaquinol 8 [cytosol]
   Genes: (ETEC_1041 and ETEC_1042 and ETEC_1043) or (ETEC_3268 and ETEC_3269 and ETEC_3270 and ETEC_3271)

36. Nitrate reductase (Menaquinol-8) (periplasm)
   2 H+ [cytosol] + Menaquinol 8 [cytosol] + Nitrate [cytosol] => H2O [cytosol] + 2 H+ [periplasm] + Menaquinone 8 [cytosol] + Nitrite [cytosol]
   Genes: (ETEC_1536 and ETEC_1537 and ETEC_1332 and ETEC_1331) or (ETEC_1331 and ETEC_1332 and ETEC_1333 and ETEC_1334)

37. L-Lactate dehydrogenase (menaquinone), EC 1.1.2.3
   L-Lactate + Menaquinone 8 => Menaquinol 8 + Pyruvate  (cytosol)
   Genes: ETEC_3848 or (ETEC_0363 and ETEC_0364 and ETEC_0365)

38. Quinol monooxygenase (menaquinol 8)
   Menaquinol 8 + 2 O2 => 2 H+ + Menaquinone 8 + 2 Superoxide anion  (cytosol)
   Genes: ETEC_3301

39. NADPH Quinone Reductase (Menaquinone-8)
   H+ + Menaquinone 8 + NADPH => Menaquinol 8 + NADP+  (cytosol)
   Genes: ETEC_3300

40. Trimethylamine N-oxide reductase (menaquinol 8)
   H+ + Menaquinol 8 + Trimethylamine N-oxide => H2O + Menaquinone 8 + Trimethylamine  (cytosol)
   Genes: ETEC_0962 and ETEC_0963 and ETEC_0964

41. NADH dehydrogenase (menaquinone-8 & 0 protons)
   H+ + Menaquinone 8 + NADH => Menaquinol 8 + NAD+  (cytosol)
   Genes: ETEC_1174

42. Trimethylamine N-oxide reductase (menaquinol 8) (periplasm)
   H+ [periplasm] + Menaquinol 8 [cytosol] + Trimethylamine N-oxide [periplasm] => H2O [periplasm] + Menaquinone 8 [cytosol] + Trimethylamine [periplasm]
   Genes: (ETEC_1065 and ETEC_1066) or (torZ and ETEC_1906)

43. NADH dehydrogenase (menaquinone-8 & 3 protons) (periplasm), EC 1.6.5.3
   4 H+ [cytosol] + Menaquinone 8 [cytosol] + NADH [cytosol] => 3 H+ [periplasm] + Menaquinol 8 [cytosol] + NAD+ [cytosol]
   Genes: ETEC_2411 and ETEC_2412 and ETEC_2413 and ETEC_2414 and ETEC_2415 and ETEC_2416 and ETEC_2417 and ETEC_2418 and ETEC_2419 and ETEC_2420 and ETEC_2421 and ETEC_2422 and ETEC_2423

44. Dimethyl sulfoxide reductase (Demethylmenaquinol 8)
   2-Demethylmenaquinol 8 + Dimethyl sulfoxide => 2-Demethylmenaquinone 8 + Dimethyl sulfide + H2O  (cytosol)
   Genes: ETEC_0962 and ETEC_0963 and ETEC_0964

45. Glycerol-3-phosphate dehydrogenase (demethylmenaquinone-8), EC 1.1.99.5
   2-Demethylmenaquinone 8 + Glycerol 3-phosphate => 2-Demethylmenaquinol 8 + Dihydroxyacetone phosphate  (cytosol)
   Genes: ETEC_2374 and ETEC_2375 and ETEC_2376

46. Dimethyl sulfoxide reductase (Demethylmenaquinol 8) (periplasm)
   2-Demethylmenaquinol 8 [cytosol] + Dimethyl sulfoxide [periplasm] => 2-Demethylmenaquinone 8 [cytosol] + Dimethyl sulfide [periplasm] + H2O [periplasm]
   Genes: torZ and ETEC_1906

47. Hydrogenase (Demethylmenaquinone-8: 2 protons) (periplasm), EC 1.18.99.1
   2-Demethylmenaquinone 8 [cytosol] + Hydrogen [cytosol] + 2 H+ [cytosol] => 2-Demethylmenaquinol 8 [cytosol] + 2 H+ [periplasm]
   Genes: (ETEC_1041 and ETEC_1042 and ETEC_1043) or (ETEC_3268 and ETEC_3269 and ETEC_3270 and ETEC_3271)

48. Trimethylamine N-oxide reductase (demethylmenaquinol 8)
   2-Demethylmenaquinol 8 + H+ + Trimethylamine N-oxide => 2-Demethylmenaquinone 8 + H2O + Trimethylamine  (cytosol)
   Genes: ETEC_0962 and ETEC_0963 and ETEC_0964

49. NADPH Quinone Reductase (2-Demethylmenaquinone-8)
   2-Demethylmenaquinone 8 + H+ + NADPH => 2-Demethylmenaquinol 8 + NADP+  (cytosol)
   Genes: ETEC_3300

50. Trimethylamine N-oxide reductase (demethylmenaquinol 8) (periplasm)
   2-Demethylmenaquinol 8 [cytosol] + H+ [periplasm] + Trimethylamine N-oxide [periplasm] => 2-Demethylmenaquinone 8 [cytosol] + H2O [periplasm] + Trimethylamine [periplasm]
   Genes: (ETEC_1065 and ETEC_1066) or (torZ and ETEC_1906)

51. NADH dehydrogenase (demethylmenaquinone-8 & 3 protons) (periplasm), EC 1.6.5.3
   2-Demethylmenaquinone 8 [cytosol] + 4 H+ [cytosol] + NADH [cytosol] => 2-Demethylmenaquinol 8 [cytosol] + 3 H+ [periplasm] + NAD+ [cytosol]
   Genes: ETEC_2411 and ETEC_2412 and ETEC_2413 and ETEC_2414 and ETEC_2415 and ETEC_2416 and ETEC_2417 and ETEC_2418 and ETEC_2419 and ETEC_2420 and ETEC_2421 and ETEC_2422 and ETEC_2423

52. NADH dehydrogenase (demethylmenaquinone-8 & 0 protons)
   2-Demethylmenaquinone 8 + H+ + NADH => 2-Demethylmenaquinol 8 + NAD+  (cytosol)
   Genes: ETEC_1174

Genes: ETEC_4027, ETEC_4028, ETEC_4029, ETEC_4022, ETEC_4023, ETEC_4024, ETEC_4025, ETEC_4026, ETEC_4030, ETEC_0038, ETEC_0037, ETEC_0036, ETEC_1047, ETEC_1048, cyoD, ETEC_0483, ETEC_0484, ETEC_0485, ETEC_0962, ETEC_0963, ETEC_0964, torZ, ETEC_1906, ETEC_4162, ETEC_4163, ETEC_1545, ETEC_1546, ETEC_1547, ETEC_2374, ETEC_2375, ETEC_2376, ETEC_3675, ETEC_0120, ETEC_0904, ETEC_1041, ETEC_1042, ETEC_1043, ETEC_3268, ETEC_3269, ETEC_3270, ETEC_3271, ETEC_2910, ETEC_2911, ETEC_2592, ETEC_2913, ETEC_2914, ETEC_2915, ETEC_3848, ETEC_0363, ETEC_0364, ETEC_0365, ETEC_2269, ETEC_3300, ETEC_4230, ETEC_1636, ETEC_1637, ETEC_1174, ETEC_2411, ETEC_2412, ETEC_2413, ETEC_2414, ETEC_2415, ETEC_2416, ETEC_2417, ETEC_2418, ETEC_2419, ETEC_2420, ETEC_2421, ETEC_2422, ETEC_2423, ETEC_1536, ETEC_1537, ETEC_1332, ETEC_1331, ETEC_1333, ETEC_1334, ETEC_3616, ETEC_3617, ETEC_0938, ETEC_3301, ETEC_2606, ETEC_0732, ETEC_0733, ETEC_0734, ETEC_0735, ETEC_1065, ETEC_1066, ETEC_4063, ETEC_0956, ETEC_2795